Activation of GLP-1 receptors enhances the osteogenic differentiation process of STRO-1-positive BMSCs
Activation of GLP-1 receptors enhances the osteogenic differentiation process of STRO-1-positive BMSCs. Wanlin Zhou, et al. Mol Biol Rep. 2025 Jun 6;52(1). PMC12143992, F8

Schematic illustration of the regulation of late-stage osteoblasts by the ERK-mTOR signaling pathway

Candidate Homo sapiens genes, from OCR of the figure and alias matching: EPHB2, MAPK1, MAPK3, MAPK8, MAPK9, MAPK10, GCG, GLP1R, ZGLP1, WNT1, WNT2, WNT2B, WNT3, WNT3A, WNT4, WNT6, WNT7A, WNT7B, WNT8A, WNT8B, WNT9A, WNT9B, WNT10A, WNT10B, WNT11, WNT16, WNT5A, WNT5B, MAPKAP1, MTOR, RICTOR, MLST8, ATP8A2
